CellML model, repository ModelEngineering/ExplorerSB: A Simplified Ventricular Myocyte Model

Publication: PMID 12779708

This CellML model runs in OpenCell and COR to reproduce the published results. This particular version of the CellML model has had a stimulus protocol added to allow it to simulate trains of action potentials. The parameter values used in this variant (MLR_1) of the Fenton-Karma model are consistent with the modified (1994) Luo-Rudy model (see Table 1 of the 1998 model errata). Simulations of this CellML model can be run using CMISS.
ABSTRACT: Wave propagation in ventricular muscle is rendered highly anisotropic by the intramural rotation of the fiber. This rotational anisotropy is especially important because it can produce a twist of electrical vortices, which measures the rate of rotation (in degree/mm) of activation wavefronts in successive planes perpendicular to a line of phase singularity, or filament. This twist can then significantly alter the dynamics of the filament. This paper explores this dynamics via numerical simulation. After a review of the literature, we present modeling tools that include: (i) a simplified ionic model with three membrane currents that approximates well the restitution properties and spiral wave behavior of more complex ionic models of cardiac action potential (Beeler-Reuter and others), and (ii) a semi-implicit algorithm for the fast solution of monodomain cable equations with rotational anisotropy. We then discuss selected results of a simulation study of vortex dynamics in a parallelepipedal slab of ventricular muscle of varying wall thickness (S) and fiber rotation rate (theta(z)). The main finding is that rotational anisotropy generates a sufficiently large twist to destabilize a single transmural filament and cause a transition to a wave turbulent state characterized by a high density of chaotically moving filaments. This instability is manifested by the propagation of localized disturbances along the filament and has no previously known analog in isotropic excitable media. These disturbances correspond to highly twisted and distorted regions of filament, or "twistons," that create vortex rings when colliding with the natural boundaries of the ventricle. Moreover, when sufficiently twisted, these rings expand and create additional filaments by further colliding with boundaries. This instability mechanism is distinct from the commonly invoked patchy failure or wave breakup that is not observed here during the initial instability. For modified Beeler-Reuter-like kinetics with stable reentry in two dimensions, decay into turbulence occurs in the left ventricle in about one second above a critical wall thickness in the range of 4-6 mm that matches experiment. However this decay is suppressed by uniformly decreasing excitability. Specific experiments to test these results, and a method to characterize the filament density during fibrillation are discussed. Results are contrasted with other mechanisms of fibrillation and future prospects are summarized.
The original paper reference is cited below:
Vortex dynamics in three-dimensional continuous myocardium with fiber rotation: Filament instability and fibrillation, Flavio Fenton and Alain Karma, 1998, Chaos,8, 20-47. PubMed ID: 12779708

Component stimulus_protocol
  values: IstimStart = 100 ms, IstimEnd = 50000 ms, IstimAmplitude = -0.2 per ms, IstimPeriod = 1000 ms, IstimPulseDuration = 1 ms
  Istim = {IstimAmplitude if time >= IstimStart and time <= IstimEnd and time - IstimStart - floor((time - IstimStart) / IstimPeriod) * IstimPeriod <= IstimPulseDuration; otherwise 0}
Component membrane
  values: u = 0, Cm = 1 uF per cm2, V_0 = -85 mV, V_fi = 15 mV
  d(u)/dtime = -(J_fi + J_so + J_si + J_stim)
  Vm = V_0 + u * (V_fi - V_0)
Component p
  values: u_c = 0.13
  p = {0 if u < u_c; otherwise 1}
Component q
  values: u_v = 0
  q = {0 if u < u_v; otherwise 1}
Component fast_inward_current
  values: g_fi_max = 5.8 mS per cm2
  tau_d = Cm / g_fi_max
  J_fi = (-v) * p * (1 - u) * (u - u_c) / tau_d
Component fast_inward_current_v_gate
  values: v = 1, tau_v1_minus = 18.2 ms, tau_v2_minus = 18.2 ms, tau_v_plus = 10 ms
  tau_v_minus = q * tau_v1_minus + (1 - q) * tau_v2_minus
  d(v)/dtime = (1 - p) * (1 - v) / tau_v_minus - p * v / tau_v_plus
Component slow_outward_current
  values: tau_0 = 12.5 ms, tau_r = 130 ms
  J_so = u * (1 - p) / tau_0 + p / tau_r
Component slow_inward_current
  values: tau_si = 127 ms, u_csi = 0.85, k = 10
  J_si = (-w) * (1 + tanh(k * (u - u_csi))) / (2 * tau_si)
Component slow_inward_current_w_gate
  values: w = 1, tau_w_minus = 80 ms, tau_w_plus = 1020 ms
  d(w)/dtime = (1 - p) * (1 - w) / tau_w_minus - p * w / tau_w_plus